HCFC1
Type: protein
Organism: Homo sapiens
Identifier: P51610
Protein name: Host cell factor 1

Curated causal relations that act on it:
GABPB1 (GA-binding protein subunit beta-1) down-regulates the activity of HCFC1 by binding.
  Evidence (PMID 10675337; Homo sapiens, HeLa cell): The C1 factor interacts with the GABP_ transactivation domain.The domain of the C1 factor required for C1–GABP interaction can inhibit GABP_dependent transcriptional activation

GABPB2 (GA-binding protein subunit beta-2) down-regulates the activity of HCFC1 by binding.
  Evidence (PMID 10675337; Homo sapiens, HeLa cell): The C1 factor interacts with the GABP_ transactivation domain.The domain of the C1 factor required for C1–GABP interaction can inhibit GABP_dependent transcriptional activation